Text mining of the figure suggests these Homo sapiens genes: MVK, MVP, SST, BAS, NOTO, GTS, F11, GRB2

Caption: Scheme of the ginsenoside biosynthetic pathway in ginseng according to Li et al. [42]. ACT—acetyl-CoA acetyltransferase; CAS—cycloartenol synthase; CDP-ME—4-cytidine diphosphate-2-C-methyl-D-erythritol; CDP-ME2P—CDP-ME-2-phosphate; CMK—CDP-ME kinase; DDS—dammarenediol synthase; DMAPP—dimethylallyl pyrophosphate; DXP—1-deoxy-D-xylulose-5-phosphate; DXR—reductoisomerase; DXS—DXP synthetase; FPP—farnesyl diphosphate; FPS—farnesyl diphenylphosphate synthase; GAP—glyceraldehyde-3-phosphate; GTs—glycosyltransferases; HDR—HMBPP reductase; HDS—HMBPP synthetase; HMBPP—(E)-4-hydroxy-3-methylbut-2-enyl diphosphate; HMG-CoA—3-hydroxy-3-methylglutaryl-CoA; HMGR—HMG-CoA reductase (3-hydroxy-3-methylglutaryl-CoA reductase; HMGS—HMG-CoA synthase; IDI—isopentenyl diphosphate isomerase; IPP—isopentenyl diphosphate; LAS—lanosterol synthase; MCT—4-cytidine diphosphate-2-C-methyl-D-erythritol synthetase; MDS—2-C-methyl-D-erythritol-2,4-cyclic phosphate synthetase; MEP—2-C-methyl-D-erythritol 4-phosphate; MVA—mevalonic acid; MVD—mevalonate diphosphate decarboxylase; MVK—mevalonate kinase; MVP—mevalonate phosphate; MVPP—mevalonate diphosphate; OAS—oleanolic acid synthase (CYP716A52); PMK—phosphomewalonate kinase; PPDS—protopanaxadiol synthase (CYP716A47); PPDS—protopanaxadiol synthase (CYP716A47); PPTS—protopanaxatriol synthase (CYP716A53); SE—squalene epoxidase; SS—squalene synthase; β-AS—β-amyrin synthase
Paper: Carvacrol as a Stimulant of the Expression of Key Genes of the Ginsenoside Biosynthesis Pathway and Its Effect on the Production of Ginseng Saponins in Panax quinquefolium Hairy Root Cultures. Ewa Kochan, et al. Int J Mol Sci. 2024 Jan;25(2). PMC10815547, F8
Pathway figure: Scheme of the ginsenoside biosynthetic pathway in ginseng according to Li et al
